Nitrofen: biotransformation pathway (enviPath, EAWAG-BBD)

Nitrofen is a potent herbicide and has the ability to induce various physiological effects, including master cell activation, organ morphogenesis and severe endocrine disruptor activities. Nitrofen, in its purest form is a colorless and crystalline solid. The technical material is a brown, free flowing solid with a slight aromatic odor. The melting point of the technical material is 64-71C and the density is 1.80g/cm3 at 83C. It is used as a pre or post-emergence contact herbicide. Moderate application rates give selective control in cereals, certain ornamentals, vegetable crops, sugar beet and paddy fields. High application rates will give total vegetation control. Nitrofen requires adequate moisture for full effectiveness. Sphingomonas wittichii RW1 is a very potent diphenyl ether herbicide metabolizing bacterium with broad substrate specificity ([http://www.ncbi.nlm.nih.gov/pubmed/18778066|Keum et al., 2008]). The interesting aspect of the Nitrofen degradation by this strain is the initial reduction of nitro group followed by N-acetylation. As in other Sphingomonads, dissociation of the diaryl ether bond is also found in strain RW1 during Nitrofen metabolism. Although, ether bond clevage is a common metabolic pathway of diaryl ethers in animal, plant, fungi and bacteria, corresponding enzymes of eukaryotes and prokaryotes are different. Bacterial degradation of diphenyl ethers and related environmental contaminants are usually catalyzed by multi-component dioxygenase system, while eukaryotic biodegradation is catalyzed by monooxygenase or peroxidase ([http://www.ncbi.nlm.nih.gov/pubmed/11762605|Hiratsuka et al., 2001]) identified the degradation of diphenyl ether herbicides by the lignin-degrading basidomycete Coriolus versicolor. White-rot basidiomycetous fungi are capable of degrading a variety of environmentally persistent aromatic pollutants. The first metabolites of nitrofen degradation by C.versicolor are identified as p-Nitrophenol and 2,4-Dichlorophenol.

Transformation steps:
1. Nitrofen (C1=C(C=C(C(=C1)OC2=CC=C(C=C2)[N+](=O)[O-])Cl)Cl) => Aminonitrofen (C1=C(C=C(C(=C1)OC2=CC=C(C=C2)N)Cl)Cl); rule bt0080-4217 SMIRKS [#6;a:4]-[#7+:1](-[#8-])=O>>[#6;a:4]-[#7:1]
2. Nitrofen (C1=C(C=C(C(=C1)OC2=CC=C(C=C2)[N+](=O)[O-])Cl)Cl) => 2,4-Dichlorophenol (C1=C(C=C(C(=C1)O)Cl)Cl)
3. Nitrofen (C1=C(C=C(C(=C1)OC2=CC=C(C=C2)[N+](=O)[O-])Cl)Cl) => p-Nitrophenol (C1=C(C=CC(=C1)O)[N+](=O)[O-])
4. p-Acetamidophenol (CC(=O)NC1=CC=C(C=C1)O) => p-Aminophenol (C1=C(C=CC(=C1)O)N); rule bt0067-4013 SMIRKS [H:5][#7:1](-[#6,#7:7])-[#6:3](-[#1,#6:6])=[O:4]>>[#8-]-[#6:3](-[#1,#6:6])=[O:4].[H:5][#7:1]-[#6,#7:7]
5. Aminonitrofen (C1=C(C=C(C(=C1)OC2=CC=C(C=C2)N)Cl)Cl) => N-acetylaminonitrofen (CC(=O)NC1=CC=C(C=C1)OC2=CC=C(C=C2Cl)Cl)
6. N-acetylaminonitrofen (CC(=O)NC1=CC=C(C=C1)OC2=CC=C(C=C2Cl)Cl) => 2,4-Dichlorophenol (C1=C(C=C(C(=C1)O)Cl)Cl)
7. N-acetylaminonitrofen (CC(=O)NC1=CC=C(C=C1)OC2=CC=C(C=C2Cl)Cl) => 4-Chlorocatechol (C1=C(C=C(C(=C1)O)O)Cl)